Text mining of the figure suggests these Homo sapiens genes: ACE2, ACE, ANGPTL3, ANGPT1, TM7SF2, ANGPT4, VPS51, ANGPTL1, ANGPT2, AKT1, AKT2, AKT3, PIK3CA, PIK3CB, PIK3CD, PIK3CG, PIK3R3, PIK3R4, PIK3R5, PIK3R6, PIK3R1, PIK3R2

Caption: The role of ACE2 in neurodegenerative diseases. Reduction of ACE2 and ACE levels has been found in many neurodegenerative diseases, such as AD, PD and MS. The over-activation of ACE/Ang2/AT1 pathway and the imbalance of ACE2/Ang(1-7)/Mas pathway have been found to be closely related to the occurrence of AD. In addition, ACE2/Ang(1-7)/Mas pathway can alleviate the symptoms of AD by regulating the PI3K/Akt signaling pathway. ACE and ACE2 are also involved in the transformation of Aβ protein in AD patients. ACE: angiotensin converting enzyme; Ang: angiotensin; AT1R: Ang II type 1 receptor; Aβ: amyloid-β; MASR: MAS receptor.
Paper: Role of angiotensin-converting enzyme 2 in neurodegenerative diseases during the COVID-19 pandemic. Zhenyu Li, et al. Aging (Albany NY). 2020 Dec 15;12(23):24453-24461. PMC7762468, F2
Pathway figure: ACE2 in neurodegenerative diseases
